Sall1 (MGI:MGI:1889585)
GO-CAM causal activity model. Organism: Mus musculus.

Annotated activities:
- Sall1 has DNA binding; input Epha4 [direct assay: PMID 19168674]
- Sall1 has chromatin binding; input Kif26b [direct assay: PMID 20439720]
- Sall1 acts causally upstream of or within regulation of neural precursor cell proliferation [mutant phenotype: PMID 18024993]
- Sall1 acts causally upstream of or within neural tube development (results in development of neural ectoderm) [genetic interaction: PMID 18818376]
- Sall1 acts causally upstream of or within inductive cell-cell signaling [mutant phenotype: PMID 11688560]
- Sall1 acts causally upstream of or within positive regulation of neuron differentiation [mutant phenotype: PMID 18024993]
- Sall1 acts causally upstream of or within forelimb morphogenesis [genetic interaction: PMID 19168674]
- Sall1 acts causally upstream of or within hindlimb morphogenesis [genetic interaction: PMID 19168674]
- Sall1 acts causally upstream of or within negative regulation of mesenchymal to epithelial transition involved in metanephros morphogenesis [mutant phenotype: PMID 24550112]
- Sall1 acts causally upstream of or within mesenchymal stem cell maintenance involved in metanephric nephron morphogenesis (occurs in nephrogenic zone; acts on population of multi fate stem cell) [mutant phenotype: PMID 24550112]
- Sall1 acts causally upstream of or within ventricular septum development (results in development of interventricular septum) [genetic interaction: PMID 16790473]
- Sall1 acts causally upstream of or within negative regulation of transcription by RNA polymerase II [direct assay: PMID 11836251]
- Sall1 acts causally upstream of or within olfactory nerve development (results in development of olfactory nerve) [mutant phenotype: PMID 18024993]
- Sall1 acts causally upstream of or within neural tube closure [genetic interaction: PMID 16790473]
- Sall1 acts causally upstream of or within ureteric bud invasion [mutant phenotype: PMID 16839447]
- Sall1 acts causally upstream of or within olfactory bulb development (results in development of olfactory lobe) [mutant phenotype: PMID 18024993]
- Sall1 acts causally upstream of or within positive regulation of transcription by RNA polymerase II (input Kif26b) [direct assay, mutant phenotype: PMID 20439720]
- Sall1 acts causally upstream of or within negative regulation of transcription by RNA polymerase II (input Epha4) [genetic interaction: PMID 19168674]
- Sall1 acts causally upstream of or within positive regulation of branching involved in ureteric bud morphogenesis [mutant phenotype: PMID 24550112]
- Sall1 acts causally upstream of or within negative regulation of smoothened signaling pathway [genetic interaction: PMID 19168674]
- Sall1 acts causally upstream of or within ureteric bud development (results in development of ureteric bud) [mutant phenotype: PMID 11688560]
- Sall1 has protein binding; input Hdac2 [physical interaction: PMID 11836251]
- Sall1 has protein binding; input Mta1 [physical interaction: PMID 11836251]
- Sall1 has protein binding; input Hdac1 [physical interaction: PMID 11836251]
- Sall1 has protein binding; input Rbbp7 [physical interaction: PMID 11836251]
- Sall1 has protein binding; input Mta2 [physical interaction: PMID 11836251]
Other statements:
- Sall1 (located in heterochromatin) [direct assay: PMID 17295837]
- Sall1 (located in nucleus (part of main olfactory bulb; part of interneuron)) [direct assay: PMID 18260139]
- Sall1 (located in nucleus) [direct assay: PMID 11688560]
- Sall1 (part of NuRD complex) [direct assay: PMID 11836251]